A KEGG ortholog group

[Reactions catalysed]
  Lathosterol + 2 Ferrocytochrome b5 + Oxygen + 2 H+ <=> 7-Dehydrocholesterol + 2 Ferricytochrome b5 + 2 H2O (R07215)
  Delta7-Avenasterol + 2 Ferrocytochrome b5 + Oxygen + 2 H+ <=> 5-Dehydroavenasterol + 2 Ferricytochrome b5 + 2 H2O (R07486)
  Episterol + 2 Ferrocytochrome b5 + Oxygen + 2 H+ <=> 5-Dehydroepisterol + 2 Ferricytochrome b5 + 2 H2O (R07491)
  Episterol + 2 Ferrocytochrome b5 + Oxygen + 2 H+ <=> 5,7,24(28)-Ergostatrienol + 2 Ferricytochrome b5 + 2 H2O (R07505)

[Pathways]
  Steroid biosynthesis (map00100)
  Metabolic pathways (map01100)
  Biosynthesis of secondary metabolites (map01110)

[Modules]
  Cholesterol biosynthesis, FPP => cholesterol (M00101)
  Ergocalciferol biosynthesis, FPP => ergosterol/ergocalciferol (M00102)
  Phytosterol biosynthesis, squalene 2,3-epoxide => campesterol/sitosterol (M00917)

[Diseases]
  Lathosterolosis (H01281)

[Functional classification]
  Enzymes > 1. Oxidoreductases > 1.14  Acting on paired donors, with incorporation or reduction of molecular oxygen > 1.14.19  With oxidation of a pair of donors resulting in the reduction of O2 to two molecules of water > 1.14.19.20  Delta7-sterol 5(6)-desaturase

The ortholog described above: Delta7-sterol 5-desaturase
KEGG ortholog K00227
Symbol: SC5DL, ERG3
EC: 1.14.19.20

[Genes in model organisms]
  Homo sapiens (human): SC5D
  Mus musculus (house mouse): Sc5d
  Saccharomyces cerevisiae (budding yeast): ERG3
  Arabidopsis thaliana (thale cress): STE1, AT3G02590
  Rattus norvegicus (rat): Sc5d
  Danio rerio (zebrafish): sc5d
  Schizosaccharomyces pombe (fission yeast): erg31, erg32
  Oryza sativa japonica (Japanese rice): 4325687

[Cross-references]
  GO: 0050046

[References]
  Matsushima M et al. Molecular cloning and mapping of a human cDNA (SC5DL) encoding a protein homologous to fungal sterol-C5-desaturase. Cytogenet Cell Genet 74:252-4 (1996) PMID:8976377
  Arthington BA et al. Cloning, disruption and sequence of the gene encoding yeast C-5 sterol desaturase. Gene 102:39-44 (1991) PMID:1864507
